Reduced_Th_Differentiation (GINsim logical model, repository sybila/biodivine-boolean-models) (part 1 of 4)

Model Generated by GINsim on February 22, 2010 8:25:36 AM CET, by removing the following nodes: IL12R, IL6R, GP130, IFNgR, IL2RG, IL12RB2, IFNGR1, NFkB, RUNX3, CD28, TCR, IL4RA, IL15R, IL21R, IL23R, smad3, IRF1, IL10RA, IL2RB, TGFbR, IL4R, IL15RA, IkB, IL10R, IL27R, IL27RA, IFNGR2, IL10RB, IL12RB1, IL6RA, IFNbR.


Species
- RORGT: levels 0-1
- IL2_e: levels 0-1; fixed
- IL10_e: levels 0-1; fixed
- NFAT: levels 0-1
- FOXP3: levels 0-1
- STAT3: levels 0-1
- IL17: levels 0-1
- IL21_e: levels 0-1; fixed
- STAT4: levels 0-1
- IL2R: levels 0-2
- IL21: levels 0-1
- IL10: levels 0-1
- GATA3: levels 0-1
- proliferation: levels 0-1
- APC: levels 0-1; fixed
- STAT5: levels 0-2
- TGFB: levels 0-1
- IL6_e: levels 0-1; fixed
- TGFB_e: levels 0-1; fixed
- IFNG: levels 0-1
- STAT1: levels 0-1
- IL4_e: levels 0-1; fixed
- IL23: levels 0-1
- IL2: levels 0-1
- STAT6: levels 0-1
- IFNG_e: levels 0-1; fixed
- IFNB_e: levels 0-1; fixed
- IL15_e: levels 0-1; fixed
- IL2RA: levels 0-1
- IL4: levels 0-1
- IL27_e: levels 0-1; fixed
- TBET: levels 0-1
- IL12_e: levels 0-1; fixed
- IL23_e: levels 0-1; fixed

Logical rules
- RORGT: level 1 if active inputs are exactly {STAT3, RORGT}; level 1 if active inputs are exactly {RORGT, TGFB}; level 1 if active inputs are exactly {STAT3, TGFB}; level 1 if active inputs are exactly {STAT3, RORGT, TGFB}; level 1 if active inputs are exactly {RORGT, TGFB_e}; level 1 if active inputs are exactly {RORGT, TGFB_e, TGFB}; level 1 if active inputs are exactly {STAT3, TGFB_e}; level 1 if active inputs are exactly {STAT3, TGFB_e, TGFB}; level 1 if active inputs are exactly {STAT3, RORGT, TGFB_e}; level 1 if active inputs are exactly {STAT3, RORGT, TGFB_e, TGFB}; otherwise 0
   inputs: RORGT (activates), STAT3 (activates), TGFB (activates), TGFB_e (activates)
- NFAT: level 1 if active inputs are exactly {APC}; otherwise 0
   inputs: APC (activates)
- FOXP3: level 1 if active inputs are exactly {FOXP3, STAT5, NFAT}; level 1 if active inputs are exactly {FOXP3, STAT5, NFAT, STAT1}; level 1 if active inputs are exactly {FOXP3, STAT5, RORGT, NFAT}; level 1 if active inputs are exactly {FOXP3, STAT5, RORGT, NFAT, STAT1}; level 1 if active inputs are exactly {FOXP3, STAT5, STAT3, NFAT}; level 1 if active inputs are exactly {FOXP3, STAT5, STAT3, NFAT, STAT1}; level 1 if active inputs are exactly {FOXP3, STAT5, STAT3, RORGT, NFAT}; level 1 if active inputs are exactly {FOXP3, STAT5, STAT3, RORGT, NFAT, STAT1}; level 1 if active inputs are exactly {STAT5, NFAT, TGFB}; level 1 if active inputs are exactly {STAT5, RORGT, NFAT, TGFB}; level 1 if active inputs are exactly {STAT5, STAT3, NFAT, TGFB}; level 1 if active inputs are exactly {FOXP3, STAT5, NFAT, TGFB}; level 1 if active inputs are exactly {FOXP3, STAT5, NFAT, STAT1, TGFB}; level 1 if active inputs are exactly {FOXP3, STAT5, RORGT, NFAT, TGFB}; level 1 if active inputs are exactly {FOXP3, STAT5, RORGT, NFAT, STAT1, TGFB}; level 1 if active inputs are exactly {FOXP3, STAT5, STAT3, NFAT, TGFB}; level 1 if active inputs are exactly {FOXP3, STAT5, STAT3, NFAT, STAT1, TGFB}; level 1 if active inputs are exactly {FOXP3, STAT5, STAT3, RORGT, NFAT, TGFB}; level 1 if active inputs are exactly {FOXP3, STAT5, STAT3, RORGT, NFAT, STAT1, TGFB}; level 1 if active inputs are exactly {STAT5, NFAT, TGFB_e}; level 1 if active inputs are exactly {STAT5, NFAT, TGFB_e, TGFB}; level 1 if active inputs are exactly {STAT5, RORGT, NFAT, TGFB_e}; level 1 if active inputs are exactly {STAT5, RORGT, NFAT, TGFB_e, TGFB}; level 1 if active inputs are exactly {STAT5, STAT3, NFAT, TGFB_e}; level 1 if active inputs are exactly {STAT5, STAT3, NFAT, TGFB_e, TGFB}; level 1 if active inputs are exactly {FOXP3, STAT5, NFAT, TGFB_e}; level 1 if active inputs are exactly {FOXP3, STAT5, NFAT, TGFB_e, TGFB}; level 1 if active inputs are exactly {FOXP3, STAT5, NFAT, STAT1, TGFB_e}; level 1 if active inputs are exactly {FOXP3, STAT5, NFAT, STAT1, TGFB_e, TGFB}; level 1 if active inputs are exactly {FOXP3, STAT5, RORGT, NFAT, TGFB_e}; level 1 if active inputs are exactly {FOXP3, STAT5, RORGT, NFAT, TGFB_e, TGFB}; level 1 if active inputs are exactly {FOXP3, STAT5, RORGT, NFAT, STAT1, TGFB_e}; level 1 if active inputs are exactly {FOXP3, STAT5, RORGT, NFAT, STAT1, TGFB_e, TGFB}; level 1 if active inputs are exactly {FOXP3, STAT5, STAT3, NFAT, TGFB_e}; level 1 if active inputs are exactly {FOXP3, STAT5, STAT3, NFAT, TGFB_e, TGFB}; level 1 if active inputs are exactly {FOXP3, STAT5, STAT3, NFAT, STAT1, TGFB_e}; level 1 if active inputs are exactly {FOXP3, STAT5, STAT3, NFAT, STAT1, TGFB_e, TGFB}; level 1 if active inputs are exactly {FOXP3, STAT5, STAT3, RORGT, NFAT, TGFB_e}; level 1 if active inputs are exactly {FOXP3, STAT5, STAT3, RORGT, NFAT, TGFB_e, TGFB}; level 1 if active inputs are exactly {FOXP3, STAT5, STAT3, RORGT, NFAT, STAT1, TGFB_e}; level 1 if active inputs are exactly {FOXP3, STAT5, STAT3, RORGT, NFAT, STAT1, TGFB_e, TGFB}; otherwise 0
   inputs: RORGT (inhibits), NFAT (activates), FOXP3 (activates), STAT3 (inhibits), STAT5 (activates), TGFB (activates), TGFB_e (activates), STAT1 (inhibits)
- STAT3: level 1 if active inputs are exactly {RORGT, IL23, STAT3}; level 1 if active inputs are exactly {IL21}; level 1 if active inputs are exactly {IL21, STAT3}; level 1 if active inputs are exactly {IL23, IL21}; level 1 if active inputs are exactly {IL23, IL21, STAT3}; level 1 if active inputs are exactly {RORGT, IL21}; level 1 if active inputs are exactly {RORGT, IL21, STAT3}; level 1 if active inputs are exactly {RORGT, IL23, IL21}; level 1 if active inputs are exactly {RORGT, IL23, IL21, STAT3}; level 1 if active inputs are exactly {IL10}; level 1 if active inputs are exactly {IL10, STAT3}; level 1 if active inputs are exactly {IL10, IL21}; level 1 if active inputs are exactly {IL10, IL21, STAT3}; level 1 if active inputs are exactly {IL10, IL23}; level 1 if active inputs are exactly {IL10, IL23, STAT3}; level 1 if active inputs are exactly {IL10, IL23, IL21}; level 1 if active inputs are exactly {IL10, IL23, IL21, STAT3}; level 1 if active inputs are exactly {IL10, RORGT}; level 1 if active inputs are exactly {IL10, RORGT, STAT3}; level 1 if active inputs are exactly {IL10, RORGT, IL21}; level 1 if active inputs are exactly {IL10, RORGT, IL21, STAT3}; level 1 if active inputs are exactly {IL10, RORGT, IL23}; level 1 if active inputs are exactly {IL10, RORGT, IL23, STAT3}; level 1 if active inputs are exactly {IL10, RORGT, IL23, IL21}; level 1 if active inputs are exactly {IL10, RORGT, IL23, IL21, STAT3}; level 1 if active inputs are exactly {IL27_e}; level 1 if active inputs are exactly {IL27_e, STAT3}; level 1 if active inputs are exactly {IL27_e, IL21}; level 1 if active inputs are exactly {IL27_e, IL21, STAT3}; level 1 if active inputs are exactly {IL27_e, IL23}; level 1 if active inputs are exactly {IL27_e, IL23, STAT3}; level 1 if active inputs are exactly {IL27_e, IL23, IL21}; level 1 if active inputs are exactly {IL27_e, IL23, IL21, STAT3}; level 1 if active inputs are exactly {IL27_e, RORGT}; level 1 if active inputs are exactly {IL27_e, RORGT, STAT3}; level 1 if active inputs are exactly {IL27_e, RORGT, IL21}; level 1 if active inputs are exactly {IL27_e, RORGT, IL21, STAT3}; level 1 if active inputs are exactly {IL27_e, RORGT, IL23}; level 1 if active inputs are exactly {IL27_e, RORGT, IL23, STAT3}; level 1 if active inputs are exactly {IL27_e, RORGT, IL23, IL21}; level 1 if active inputs are exactly {IL27_e, RORGT, IL23, IL21, STAT3}; level 1 if active inputs are exactly {IL27_e, IL10}; level 1 if active inputs are exactly {IL27_e, IL10, STAT3}; level 1 if active inputs are exactly {IL27_e, IL10, IL21}; level 1 if active inputs are exactly {IL27_e, IL10, IL21, STAT3}; level 1 if active inputs are exactly {IL27_e, IL10, IL23}; level 1 if active inputs are exactly {IL27_e, IL10, IL23, STAT3}; level 1 if active inputs are exactly {IL27_e, IL10, IL23, IL21}; level 1 if active inputs are exactly {IL27_e, IL10, IL23, IL21, STAT3}; level 1 if active inputs are exactly {IL27_e, IL10, RORGT}; level 1 if active inputs are exactly {IL27_e, IL10, RORGT, STAT3}; level 1 if active inputs are exactly {IL27_e, IL10, RORGT, IL21}; level 1 if active inputs are exactly {IL27_e, IL10, RORGT, IL21, STAT3}; level 1 if active inputs are exactly {IL27_e, IL10, RORGT, IL23}; level 1 if active inputs are exactly {IL27_e, IL10, RORGT, IL23, STAT3}; level 1 if active inputs are exactly {IL27_e, IL10, RORGT, IL23, IL21}; level 1 if active inputs are exactly {IL27_e, IL10, RORGT, IL23, IL21, STAT3}; level 1 if active inputs are exactly {IL23_e, RORGT, STAT3}; level 1 if active inputs are exactly {IL23_e, RORGT, IL23, STAT3}; level 1 if active inputs are exactly {IL23_e, IL21}; level 1 if active inputs are exactly {IL23_e, IL21, STAT3}; level 1 if active inputs are exactly {IL23_e, IL23, IL21}; level 1 if active inputs are exactly {IL23_e, IL23, IL21, STAT3}; level 1 if active inputs are exactly {IL23_e, RORGT, IL21}; level 1 if active inputs are exactly {IL23_e, RORGT, IL21, STAT3}; level 1 if active inputs are exactly {IL23_e, RORGT, IL23, IL21}; level 1 if active inputs are exactly {IL23_e, RORGT, IL23, IL21, STAT3}; level 1 if active inputs are exactly {IL23_e, IL10}; level 1 if active inputs are exactly {IL23_e, IL10, STAT3}; level 1 if active inputs are exactly {IL23_e, IL10, IL21}; level 1 if active inputs are exactly {IL23_e, IL10, IL21, STAT3}; level 1 if active inputs are exactly {IL23_e, IL10, IL23}; level 1 if active inputs are exactly {IL23_e, IL10, IL23, STAT3}; level 1 if active inputs are exactly {IL23_e, IL10, IL23, IL21}; level 1 if active inputs are exactly {IL23_e, IL10, IL23, IL21, STAT3}; level 1 if active inputs are exactly {IL23_e, IL10, RORGT}; level 1 if active inputs are exactly {IL23_e, IL10, RORGT, STAT3}; level 1 if active inputs are exactly {IL23_e, IL10, RORGT, IL21}; level 1 if active inputs are exactly {IL23_e, IL10, RORGT, IL21, STAT3}; level 1 if active inputs are exactly {IL23_e, IL10, RORGT, IL23}; level 1 if active inputs are exactly {IL23_e, IL10, RORGT, IL23, STAT3}; level 1 if active inputs are exactly {IL23_e, IL10, RORGT, IL23, IL21}; level 1 if active inputs are exactly {IL23_e, IL10, RORGT, IL23, IL21, STAT3}; level 1 if active inputs are exactly {IL23_e, IL27_e}; level 1 if active inputs are exactly {IL23_e, IL27_e, STAT3}; level 1 if active inputs are exactly {IL23_e, IL27_e, IL21}; level 1 if active inputs are exactly {IL23_e, IL27_e, IL21, STAT3}; level 1 if active inputs are exactly {IL23_e, IL27_e, IL23}; level 1 if active inputs are exactly {IL23_e, IL27_e, IL23, STAT3}; level 1 if active inputs are exactly {IL23_e, IL27_e, IL23, IL21}; level 1 if active inputs are exactly {IL23_e, IL27_e, IL23, IL21, STAT3}; level 1 if active inputs are exactly {IL23_e, IL27_e, RORGT}; level 1 if active inputs are exactly {IL23_e, IL27_e, RORGT, STAT3}; level 1 if active inputs are exactly {IL23_e, IL27_e, RORGT, IL21}; level 1 if active inputs are exactly {IL23_e, IL27_e, RORGT, IL21, STAT3}; level 1 if active inputs are exactly {IL23_e, IL27_e, RORGT, IL23}; level 1 if active inputs are exactly {IL23_e, IL27_e, RORGT, IL23, STAT3}; level 1 if active inputs are exactly {IL23_e, IL27_e, RORGT, IL23, IL21}; level 1 if active inputs are exactly {IL23_e, IL27_e, RORGT, IL23, IL21, STAT3}; level 1 if active inputs are exactly {IL23_e, IL27_e, IL10}; level 1 if active inputs are exactly {IL23_e, IL27_e, IL10, STAT3}; level 1 if active inputs are exactly {IL23_e, IL27_e, IL10, IL21}; level 1 if active inputs are exactly {IL23_e, IL27_e, IL10, IL21, STAT3}; level 1 if active inputs are exactly {IL23_e, IL27_e, IL10, IL23}; level 1 if active inputs are exactly {IL23_e, IL27_e, IL10, IL23, STAT3}; level 1 if active inputs are exactly {IL23_e, IL27_e, IL10, IL23, IL21}; level 1 if active inputs are exactly {IL23_e, IL27_e, IL10, IL23, IL21, STAT3}; level 1 if active inputs are exactly {IL23_e, IL27_e, IL10, RORGT}; level 1 if active inputs are exactly {IL23_e, IL27_e, IL10, RORGT, STAT3}; level 1 if active inputs are exactly {IL23_e, IL27_e, IL10, RORGT, IL21}; level 1 if active inputs are exactly {IL23_e, IL27_e, IL10, RORGT, IL21, STAT3}; level 1 if active inputs are exactly {IL23_e, IL27_e, IL10, RORGT, IL23}; level 1 if active inputs are exactly {IL23_e, IL27_e, IL10, RORGT, IL23, STAT3}; level 1 if active inputs are exactly {IL23_e, IL27_e, IL10, RORGT, IL23, IL21}; level 1 if active inputs are exactly {IL23_e, IL27_e, IL10, RORGT, IL23, IL21, STAT3}; level 1 if active inputs are exactly {IL21_e}; level 1 if active inputs are exactly {IL21_e, STAT3}; level 1 if active inputs are exactly {IL21_e, IL21}; level 1 if active inputs are exactly {IL21_e, IL21, STAT3}; level 1 if active inputs are exactly {IL21_e, IL23}; level 1 if active inputs are exactly {IL21_e, IL23, STAT3}; level 1 if active inputs are exactly {IL21_e, IL23, IL21}; level 1 if active inputs are exactly {IL21_e, IL23, IL21, STAT3}; level 1 if active inputs are exactly {IL21_e, RORGT}; level 1 if active inputs are exactly {IL21_e, RORGT, STAT3}; level 1 if active inputs are exactly {IL21_e, RORGT, IL21}; level 1 if active inputs are exactly {IL21_e, RORGT, IL21, STAT3}; level 1 if active inputs are exactly {IL21_e, RORGT, IL23}; level 1 if active inputs are exactly {IL21_e, RORGT, IL23, STAT3}; level 1 if active inputs are exactly {IL21_e, RORGT, IL23, IL21}; level 1 if active inputs are exactly {IL21_e, RORGT, IL23, IL21, STAT3}; level 1 if active inputs are exactly {IL21_e, IL10}; level 1 if active inputs are exactly {IL21_e, IL10, STAT3}; level 1 if active inputs are exactly {IL21_e, IL10, IL21}; level 1 if active inputs are exactly {IL21_e, IL10, IL21, STAT3}; level 1 if active inputs are exactly {IL21_e, IL10, IL23}; level 1 if active inputs are exactly {IL21_e, IL10, IL23, STAT3}; level 1 if active inputs are exactly {IL21_e, IL10, IL23, IL21}; level 1 if active inputs are exactly {IL21_e, IL10, IL23, IL21, STAT3}; level 1 if active inputs are exactly {IL21_e, IL10, RORGT}; level 1 if active inputs are exactly {IL21_e, IL10, RORGT, STAT3}; level 1 if active inputs are exactly {IL21_e, IL10, RORGT, IL21}; level 1 if active inputs are exactly {IL21_e, IL10, RORGT, IL21, STAT3}; level 1 if active inputs are exactly {IL21_e, IL10, RORGT, IL23}; level 1 if active inputs are exactly {IL21_e, IL10, RORGT, IL23, STAT3}; level 1 if active inputs are exactly {IL21_e, IL10, RORGT, IL23, IL21}; level 1 if active inputs are exactly {IL21_e, IL10, RORGT, IL23, IL21, STAT3}; level 1 if active inputs are exactly {IL21_e, IL27_e}; level 1 if active inputs are exactly {IL21_e, IL27_e, STAT3}; level 1 if active inputs are exactly {IL21_e, IL27_e, IL21}; level 1 if active inputs are exactly {IL21_e, IL27_e, IL21, STAT3}; level 1 if active inputs are exactly {IL21_e, IL27_e, IL23}; level 1 if active inputs are exactly {IL21_e, IL27_e, IL23, STAT3}; level 1 if active inputs are exactly {IL21_e, IL27_e, IL23, IL21}; level 1 if active inputs are exactly {IL21_e, IL27_e, IL23, IL21, STAT3}; level 1 if active inputs are exactly {IL21_e, IL27_e, RORGT}; level 1 if active inputs are exactly {IL21_e, IL27_e, RORGT, STAT3}; level 1 if active inputs are exactly {IL21_e, IL27_e, RORGT, IL21}; level 1 if active inputs are exactly {IL21_e, IL27_e, RORGT, IL21, STAT3}; level 1 if active inputs are exactly {IL21_e, IL27_e, RORGT, IL23}; level 1 if active inputs are exactly {IL21_e, IL27_e, RORGT, IL23, STAT3}; level 1 if active inputs are exactly {IL21_e, IL27_e, RORGT, IL23, IL21}; level 1 if active inputs are exactly {IL21_e, IL27_e, RORGT, IL23, IL21, STAT3}; level 1 if active inputs are exactly {IL21_e, IL27_e, IL10}; level 1 if active inputs are exactly {IL21_e, IL27_e, IL10, STAT3}; level 1 if active inputs are exactly {IL21_e, IL27_e, IL10, IL21}; level 1 if active inputs are exactly {IL21_e, IL27_e, IL10, IL21, STAT3}; level 1 if active inputs are exactly {IL21_e, IL27_e, IL10, IL23}; level 1 if active inputs are exactly {IL21_e, IL27_e, IL10, IL23, STAT3}; level 1 if active inputs are exactly {IL21_e, IL27_e, IL10, IL23, IL21}; level 1 if active inputs are exactly {IL21_e, IL27_e, IL10, IL23, IL21, STAT3}; level 1 if active inputs are exactly {IL21_e, IL27_e, IL10, RORGT}; level 1 if active inputs are exactly {IL21_e, IL27_e, IL10, RORGT, STAT3}; level 1 if active inputs are exactly {IL21_e, IL27_e, IL10, RORGT, IL21}; level 1 if active inputs are exactly {IL21_e, IL27_e, IL10, RORGT, IL21, STAT3}; level 1 if active inputs are exactly {IL21_e, IL27_e, IL10, RORGT, IL23}; level 1 if active inputs are exactly {IL21_e, IL27_e, IL10, RORGT, IL23, STAT3}; level 1 if active inputs are exactly {IL21_e, IL27_e, IL10, RORGT, IL23, IL21}; level 1 if active inputs are exactly {IL21_e, IL27_e, IL10, RORGT, IL23, IL21, STAT3}; level 1 if active inputs are exactly {IL23_e, IL21_e}; level 1 if active inputs are exactly {IL23_e, IL21_e, STAT3}; level 1 if active inputs are exactly {IL23_e, IL21_e, IL21}; level 1 if active inputs are exactly {IL23_e, IL21_e, IL21, STAT3}; level 1 if active inputs are exactly {IL23_e, IL21_e, IL23}; level 1 if active inputs are exactly {IL23_e, IL21_e, IL23, STAT3}; level 1 if active inputs are exactly {IL23_e, IL21_e, IL23, IL21}; level 1 if active inputs are exactly {IL23_e, IL21_e, IL23, IL21, STAT3}; level 1 if active inputs are exactly {IL23_e, IL21_e, RORGT}; level 1 if active inputs are exactly {IL23_e, IL21_e, RORGT, STAT3}; level 1 if active inputs are exactly {IL23_e, IL21_e, RORGT, IL21}; level 1 if active inputs are exactly {IL23_e, IL21_e, RORGT, IL21, STAT3}; level 1 if active inputs are exactly {IL23_e, IL21_e, RORGT, IL23}; level 1 if active inputs are exactly {IL23_e, IL21_e, RORGT, IL23, STAT3}; level 1 if active inputs are exactly {IL23_e, IL21_e, RORGT, IL23, IL21}; level 1 if active inputs are exactly {IL23_e, IL21_e, RORGT, IL23, IL21, STAT3}; level 1 if active inputs are exactly {IL23_e, IL21_e, IL10}; level 1 if active inputs are exactly {IL23_e, IL21_e, IL10, STAT3}; level 1 if active inputs are exactly {IL23_e, IL21_e, IL10, IL21}; level 1 if active inputs are exactly {IL23_e, IL21_e, IL10, IL21, STAT3}; level 1 if active inputs are exactly {IL23_e, IL21_e, IL10, IL23}; level 1 if active inputs are exactly {IL23_e, IL21_e, IL10, IL23, STAT3}; level 1 if active inputs are exactly {IL23_e, IL21_e, IL10, IL23, IL21}; level 1 if active inputs are exactly {IL23_e, IL21_e, IL10, IL23, IL21, STAT3}; level 1 if active inputs are exactly {IL23_e, IL21_e, IL10, RORGT}; level 1 if active inputs are exactly {IL23_e, IL21_e, IL10, RORGT, STAT3}; level 1 if active inputs are exactly {IL23_e, IL21_e, IL10, RORGT, IL21}; level 1 if active inputs are exactly {IL23_e, IL21_e, IL10, RORGT, IL21, STAT3}; level 1 if active inputs are exactly {IL23_e, IL21_e, IL10, RORGT, IL23}; level 1 if active inputs are exactly {IL23_e, IL21_e, IL10, RORGT, IL23, STAT3}; level 1 if active inputs are exactly {IL23_e, IL21_e, IL10, RORGT, IL23, IL21}; level 1 if active inputs are exactly {IL23_e, IL21_e, IL10, RORGT, IL23, IL21, STAT3}; level 1 if active inputs are exactly {IL23_e, IL21_e, IL27_e}; level 1 if active inputs are exactly {IL23_e, IL21_e, IL27_e, STAT3}; level 1 if active inputs are exactly {IL23_e, IL21_e, IL27_e, IL21}; level 1 if active inputs are exactly {IL23_e, IL21_e, IL27_e, IL21, STAT3}; level 1 if active inputs are exactly {IL23_e, IL21_e, IL27_e, IL23}; level 1 if active inputs are exactly {IL23_e, IL21_e, IL27_e, IL23, STAT3}; level 1 if active inputs are exactly {IL23_e, IL21_e, IL27_e, IL23, IL21}; level 1 if active inputs are exactly {IL23_e, IL21_e, IL27_e, IL23, IL21, STAT3}; level 1 if active inputs are exactly {IL23_e, IL21_e, IL27_e, RORGT}; level 1 if active inputs are exactly {IL23_e, IL21_e, IL27_e, RORGT, STAT3}; level 1 if active inputs are exactly {IL23_e, IL21_e, IL27_e, RORGT, IL21}; level 1 if active inputs are exactly {IL23_e, IL21_e, IL27_e, RORGT, IL21, STAT3}; level 1 if active inputs are exactly {IL23_e, IL21_e, IL27_e, RORGT, IL23}; level 1 if active inputs are exactly {IL23_e, IL21_e, IL27_e, RORGT, IL23, STAT3}; level 1 if active inputs are exactly {IL23_e, IL21_e, IL27_e, RORGT, IL23, IL21}; level 1 if active inputs are exactly {IL23_e, IL21_e, IL27_e, RORGT, IL23, IL21, STAT3}; level 1 if active inputs are exactly {IL23_e, IL21_e, IL27_e, IL10}; level 1 if active inputs are exactly {IL23_e, IL21_e, IL27_e, IL10, STAT3}; level 1 if active inputs are exactly {IL23_e, IL21_e, IL27_e, IL10, IL21}; level 1 if active inputs are exactly {IL23_e, IL21_e, IL27_e, IL10, IL21, STAT3}; level 1 if active inputs are exactly {IL23_e, IL21_e, IL27_e, IL10, IL23}; level 1 if active inputs are exactly {IL23_e, IL21_e, IL27_e, IL10, IL23, STAT3}; level 1 if active inputs are exactly {IL23_e, IL21_e, IL27_e, IL10, IL23, IL21}; level 1 if active inputs are exactly {IL23_e, IL21_e, IL27_e, IL10, IL23, IL21, STAT3}; level 1 if active inputs are exactly {IL23_e, IL21_e, IL27_e, IL10, RORGT}; level 1 if active inputs are exactly {IL23_e, IL21_e, IL27_e, IL10, RORGT, STAT3}; level 1 if active inputs are exactly {IL23_e, IL21_e, IL27_e, IL10, RORGT, IL21}; level 1 if active inputs are exactly {IL23_e, IL21_e, IL27_e, IL10, RORGT, IL21, STAT3}; level 1 if active inputs are exactly {IL23_e, IL21_e, IL27_e, IL10, RORGT, IL23}; level 1 if active inputs are exactly {IL23_e, IL21_e, IL27_e, IL10, RORGT, IL23, STAT3}; level 1 if active inputs are exactly {IL23_e, IL21_e, IL27_e, IL10, RORGT, IL23, IL21}; level 1 if active inputs are exactly {IL23_e, IL21_e, IL27_e, IL10, RORGT, IL23, IL21, STAT3}; level 1 if active inputs are exactly {IL10_e}; level 1 if active inputs are exactly {IL10_e, STAT3}; level 1 if active inputs are exactly {IL10_e, IL21}; level 1 if active inputs are exactly {IL10_e, IL21, STAT3}; level 1 if active inputs are exactly {IL10_e, IL23}; level 1 if active inputs are exactly {IL10_e, IL23, STAT3}; level 1 if active inputs are exactly {IL10_e, IL23, IL21}; level 1 if active inputs are exactly {IL10_e, IL23, IL21, STAT3}; level 1 if active inputs are exactly {IL10_e, RORGT}; level 1 if active inputs are exactly {IL10_e, RORGT, STAT3}; level 1 if active inputs are exactly {IL10_e, RORGT, IL21}; level 1 if active inputs are exactly {IL10_e, RORGT, IL21, STAT3}; level 1 if active inputs are exactly {IL10_e, RORGT, IL23}; level 1 if active inputs are exactly {IL10_e, RORGT, IL23, STAT3}; level 1 if active inputs are exactly {IL10_e, RORGT, IL23, IL21}; level 1 if active inputs are exactly {IL10_e, RORGT, IL23, IL21, STAT3}; level 1 if active inputs are exactly {IL10, IL10_e}; level 1 if active inputs are exactly {IL10, IL10_e, STAT3}; level 1 if active inputs are exactly {IL10, IL10_e, IL21}; level 1 if active inputs are exactly {IL10, IL10_e, IL21, STAT3}; level 1 if active inputs are exactly {IL10, IL10_e, IL23}; level 1 if active inputs are exactly {IL10, IL10_e, IL23, STAT3}; level 1 if active inputs are exactly {IL10, IL10_e, IL23, IL21}; level 1 if active inputs are exactly {IL10, IL10_e, IL23, IL21, STAT3}; level 1 if active inputs are exactly {IL10, IL10_e, RORGT}; level 1 if active inputs are exactly {IL10, IL10_e, RORGT, STAT3}; level 1 if active inputs are exactly {IL10, IL10_e, RORGT, IL21}; level 1 if active inputs are exactly {IL10, IL10_e, RORGT, IL21, STAT3}; level 1 if active inputs are exactly {IL10, IL10_e, RORGT, IL23}; level 1 if active inputs are exactly {IL10, IL10_e, RORGT, IL23, STAT3}; level 1 if active inputs are exactly {IL10, IL10_e, RORGT, IL23, IL21}; level 1 if active inputs are exactly {IL10, IL10_e, RORGT, IL23, IL21, STAT3}; level 1 if active inputs are exactly {IL27_e, IL10_e}; level 1 if active inputs are exactly {IL27_e, IL10_e, STAT3}; level 1 if active inputs are exactly {IL27_e, IL10_e, IL21}; level 1 if active inputs are exactly {IL27_e, IL10_e, IL21, STAT3}; level 1 if active inputs are exactly {IL27_e, IL10_e, IL23}; level 1 if active inputs are exactly {IL27_e, IL10_e, IL23, STAT3}; level 1 if active inputs are exactly {IL27_e, IL10_e, IL23, IL21}; level 1 if active inputs are exactly {IL27_e, IL10_e, IL23, IL21, STAT3}; level 1 if active inputs are exactly {IL27_e, IL10_e, RORGT}; level 1 if active inputs are exactly {IL27_e, IL10_e, RORGT, STAT3}; level 1 if active inputs are exactly {IL27_e, IL10_e, RORGT, IL21}; level 1 if active inputs are exactly {IL27_e, IL10_e, RORGT, IL21, STAT3}; level 1 if active inputs are exactly {IL27_e, IL10_e, RORGT, IL23}; level 1 if active inputs are exactly {IL27_e, IL10_e, RORGT, IL23, STAT3}; level 1 if active inputs are exactly {IL27_e, IL10_e, RORGT, IL23, IL21}; level 1 if active inputs are exactly {IL27_e, IL10_e, RORGT, IL23, IL21, STAT3}; level 1 if active inputs are exactly {IL27_e, IL10, IL10_e}; level 1 if active inputs are exactly {IL27_e, IL10, IL10_e, STAT3}; level 1 if active inputs are exactly {IL27_e, IL10, IL10_e, IL21}; level 1 if active inputs are exactly {IL27_e, IL10, IL10_e, IL21, STAT3}; level 1 if active inputs are exactly {IL27_e, IL10, IL10_e, IL23}; level 1 if active inputs are exactly {IL27_e, IL10, IL10_e,